MAP2K5-PRKCI-SQSTM1 complex
Homo sapiens, CORUM

Functions: signaling; intracellular signal transduction
Purification: coimmunoprecipitation
Reference: PMID 12813044

Subunits (3):
- MAP2K5 (mitogen-activated protein kinase kinase 5): Dual specificity mitogen-activated protein kinase kinase 5
- SQSTM1 (sequestosome 1): Sequestosome-1
- PRKCI (protein kinase C iota): Protein kinase C iota type
